Possible Homo sapiens genes, matched automatically to the figure's text: LRP6, LRP5, CTNNB1, GSK3B, APC, EDARADD, EDAR, SHH, SMO, KIF7, SMAD1, SUFU, SMAD4, MYC, GRB2

Caption: The signaling pathways involved in ESG development and regeneration. From left to right are the Wnt, EDA-A1, Shh, BMP, and ERK signaling pathways. Wnt signaling pathway (; ): in the absence of Wnt signals, GSK-3β/Axin/APC/β-catenin/CK1 is a destruction complex. GSK-3β phosphorylates β-catenin, thereby inhibiting its activity and then β-catenin is degraded by ubiquitination. When Wnt proteins bind to a receptor complex, it induces the association of Axin and Dvl with LRP5/6 and Frizzled. Dvl inhibits GSK-3β and the destruction complex falls apart, and thus prevents the degradation of β-catenin, permitting β-catenin accumulation, leading to binding TCF/LEF in the nucleus to upregulate target genes. EDA signaling pathway (; ): in the absence of EDA-A1 signals, NF-κB dimers (P50–P65) are bound to inhibitory IκB proteins, which sequester inactive NF-κB complexes in the cytoplasm. When EDA-A1 binds to EDAR, stimulation of EDAR leads to the binding of EDARADD, for IKK activation. Shh signaling pathway (; ): in the absence of Shh signals, Ptc inhibits the activity of Smo by affecting its localization to the cell surface, and protein kinases (PKA, CK1, and GSK3β) constitutively phosphorylate Gli proteins to inhibit the Gli. The secreted active Shh ligand binds to Ptc and relieves the repressive effect of the Ptc on Smo, activating the Smo, which then translocates to the cell membrane to inhibit PKA, CK1, and GSK3, providing an assembly platform for the recruitment of Kif7, Sufu and Gli, thus activating the Gli. Subsequently, the activated Gli forms (GliAs) translocate into the nucleus and activate Shh target genes. BMP signaling pathway (): when BMPs bind to BMPRs, intracellular Smad1 becomes phosphorylated. The phosphorylated Smad1 binds to Smad4 and then translocates into the nucleus and activates BMP target genes. ERK signaling pathway (; ): Phosphorylated RTK binds to GRB2, and GRB2 binds to SOS, which stimulates RAS. RAS initiates activation of the MEK-ERK cascade by converting a molecule from GDP to GTP.
Paper: Eccrine Sweat Gland and Its Regeneration: Current Status and Future Directions. Yao Lin, et al. Front Cell Dev Biol. 2021;9:667765. PMC8355620, F4
Pathway figure: Eccrine Sweat Gland and Its Regeneration: Current Status and Future Directions
